# FMN regulon

Organism: Clostridium sp. SS2/1
Source: RegPrecise 3
Regulator type: RNA regulatory element
Size: 7 genes in 3 operons
Method: comparative genomics reconstruction; positions are relative to the first gene's start codon

Regulated operons:
- ribD-ribE-ribA-ribH-fggY. Element: AACGTCTTCAGGGCA... at -336 (score 117.5). Genes: ribD (CLOSS21_03172): Diaminohydroxyphosphoribosylaminopyrimidine deaminase (EC 3.5.4.26) / 5-amino-6-(5-phosphoribosylamino)uracil reductase (EC 1.1.1.193); ribE (CLOSS21_03173): Riboflavin synthase alpha chain (EC 2.5.1.9); ribA (CLOSS21_03174): GTP cyclohydrolase II (EC 3.5.4.25); ribH (CLOSS21_03175): 6,7-dimethyl-8-ribityllumazine synthase (EC 2.5.1.9); fggY (CLOSS21_03176): Sugar (pentulose and hexulose) kinase, FGGY family.
- ribB. Element: AAAATCTTCAGGGCA... at -278 (score 114.9). Genes: ribB (CLOSS21_01003): 3,4-dihydroxy-2-butanone 4-phosphate synthase.
- ribU. Element: TCTCCAACTTCAGGG... at -291 (score 88.7). Genes: ribU (CLOSS21_01295): Substrate-specific component RibU of riboflavin ECF transporter.

Biological process: Riboflavin biosynthesis
Effector: Flavin mononucleotide
Regulator family: RF00050
Regulog: FMN - Clostridiaceae
